Organism: Klebsiella pneumoniae subsp. pneumoniae (strain ATCC 700721 / MGH 78578)

Sub-pathway: dUMP from dCTP (dUTP route)
Step 1 of 2: dCTP deaminase, gene dcd (KPN78578_24750), UniProt A6TBG5, EC 3.5.4.13
  dCTP + H2O + H(+) = dUTP + NH4(+) [RHEA:22680]
  Evidence for the pathway: by sequence model
Step 2 of 2: Deoxyuridine 5'-triphosphate nucleotidohydrolase, gene dut (KPN78578_39410), UniProt A6TFN1, EC 3.6.1.23
  dUTP + H2O = dUMP + diphosphate + H(+) [RHEA:10248]
  Cofactors: Mg(2+)
  Evidence for the pathway: by sequence model

Pathway: dUMP biosynthesis (pyrimidine metabolism) in Klebsiella pneumoniae subsp. pneumoniae (strain ATCC 700721 / MGH 78578).
